Isonicotinic Acids
Rattus norvegicus, Comparative Toxicogenomics Database, MeSH D007539

Effects on cell and tissue processes:
- [Isoniazid results in increased antibiotic metabolic process] which results in increased abundance of Isonicotinic Acids, in Liver (PMID 32673658)
- [Isoniazid results in increased antibiotic metabolic process] which results in increased abundance of Isonicotinic Acids, in Serum (PMID 32673658)
